# Chd7 (chromodomain helicase DNA binding protein 7)

Organism: Mus musculus
Source: TRRUST v2
Content: regulatory links found by sentence-based text mining and checked by hand

Activated targets (3):
- Sox11 (SRY (sex determining region Y)-box 11): PMID 23827709
- Sox4 (SRY (sex determining region Y)-box 4): PMID 23827709
- Jag1 (jagged 1): PMID 21532573

Targets, direction not stated (2):
- Gli3 (GLI-Kruppel family member GLI3): PMID 21532573
- Mycn (Mycn proto-oncogene, bHLH transcription factor): PMID 21532573
